Adenylate cyclase activating pathway

Organism: Homo sapiens
Source: Reactome R-HSA-170660; GO: adenylate cyclase-activating G protein-coupled receptor signaling pathway (GO:0007189)

Parent pathway: G-protein mediated events

Stimulatory G proteins activate adenylate cyclase, which drives the conversion of cAMP from ATP and in turn activates cAMP-dependent protein kinase and subsequent kinase pathways.
References, PMID: 14993377

Steps in order:

Reaction 1: Galpha-olf:GTP binds to adenylate cyclase and activates it
G alpha-olf:GTP binds to inactive adenylate cyclase, causing a conformational transition in adenylate cyclase exposing the catalytic site and activating it.
G alpha-olf:GTP + Adenylate cyclase (Mg2+ cofactor) → G alpha-olf:GTP:Adenylate cyclase (active) complex
Location: plasma membrane
Enzyme or catalyst: Adenylate cyclase (Mg2+ cofactor), adenylate cyclase binding
Where:
  G alpha-olf:GTP = complex of GTP, GNAL
  Adenylate cyclase (Mg2+ cofactor) = complex of 2 Mg2+, Adenylate cyclase
  Adenylate cyclase = any of ADCY2, ADCY3, ADCY4, ADCY6, ADCY7, ADCY9, ADCY1, ADCY5, ADCY8
  G alpha-olf:GTP:Adenylate cyclase (active) complex = complex of G alpha-olf:GTP, Adenylate cyclase (Mg2+ cofactor)
References, PMID: 11832410, 8243272
Next: step 2

Reaction 2: Adenylate cyclase converts ATP into cyclic AMP
Once activated, adenylate cyclase utilizes one molecule of ATP to synthesize one molecule of cyclic AMP and pyrophosphate.
ATP → cAMP + PPi
Location: cytosol
Enzyme or catalyst: G alpha-olf:GTP:Adenylate cyclase (active) complex [plasma membrane], adenylate cyclase activity (active unit: Adenylate cyclase (Mg2+ cofactor)) (EC 4.6.1.1)
Where:
  cAMP = 3',5'-cyclic AMP(1-)
References, PMID: 8663304
Next: step 3
Leads on, in another pathway, to: cAMP hydrolysis by PDE4B (in DARPP-32 events); PDE4A,C,D hydrolyse cAMP (in DARPP-32 events)

Reaction 3: Adenylaye cyclase increases the GTPase activity of G alpha-olf
G proteins can deactivate themselves via their intrinsic GTPase activity, which hydrolyzes GTP to GDP. Effectors such as adenylate cyclase can increase the G protein GTPase rate, acting like GTPase-activating proteins (GAPs).
G alpha-olf:GTP:Adenylate cyclase (active) complex [plasma membrane] → G alpha-olf:GDP:Adenylate cyclase (active) complex [plasma membrane] + Pi [cytosol]
Enzyme or catalyst: G alpha-olf:GTP:Adenylate cyclase (active) complex [plasma membrane], GTPase activity (active unit: G alpha-olf:GTP) (EC 3.6.5.-)
Where:
  G alpha-olf:GDP:Adenylate cyclase (active) complex = complex of Adenylate cyclase (Mg2+ cofactor), G alpha-olf:GDP complex
  G alpha-olf:GDP complex = complex of GDP, GNAL
References, PMID: 7937899
Next: step 4

Reaction 4: The G alpha-olf:GDP:Adenylate cyclase complex dissociates
Once the intrinsic GTPase hydrolyzes GTP to GDP, Galpha-olf dissociates from adenylate cyclase, allowing it to re-associate with G-beta-gamma and starting a new cycle.
G alpha-olf:GDP:Adenylate cyclase (active) complex → Adenylate cyclase (Mg2+ cofactor) + G alpha-olf:GDP complex
Location: plasma membrane
References, PMID: 7937899

Genes (10): ADCY1, ADCY2, ADCY3, ADCY4, ADCY5, ADCY6, ADCY7, ADCY8, ADCY9, GNAL